ethylmalonic acid
Danio rerio, Comparative Toxicogenomics Database, MeSH C038080

Effects on cell and tissue processes:
- [Cadmium affects metabolic process] which results in increased abundance of ethylmalonic acid, in Intestines (PMID 39288879)
- [[Cadmium co-treated with [Polypropylenes results in increased abundance of Microplastics]] affects metabolic process] which results in increased abundance of ethylmalonic acid, in Intestines (PMID 39288879)
